LCA5L (Homo sapiens): relations recorded in Comparative Toxicogenomics Database

LCA5L is affected by 4,4'-sulfonyldiphenol [PMID 31601247]; benzo[a]pyrene [PMID 20064835, 22316170, 30157460]; bisphenol A [PMID 31601247]; fulvestrant [PMID 31601247]; hexamethylene diisocyanate [PMID 25445006]; paracetamol [PMID 29067470].